Reaction: CO2 + ACP + 11-methyl-3-oxo-dodecanoyl-ACP = Malonyl-acyl-carrierprotein- + 9-methyl-decanoyl-ACP
Not balanced or not checked.
Compounds:
- CO2 (MNXM13; chebi:16526), CO2, charge 0, SMILES O=C=O
- ACP (MNXM740696; seedM:cpd11493)
- 11-methyl-3-oxo-dodecanoyl-ACP (MNXM9671; seedM:cpd11533)
- Malonyl-acyl-carrierprotein- (MNXM731940; seedM:cpd11492)
- 9-methyl-decanoyl-ACP (MNXM8225; seedM:cpd11532)

The same reaction in each source database:
- ModelSEED: Malonyl-acyl-carrierprotein- + 9-methyl-decanoyl-ACP = CO2 + ACP + 11-methyl-3-oxo-dodecanoyl-ACP

Names: 9-methyl-decanoyl-ACP:malonyl-[acyl-carrier-protein] C-acyltransferase (decarboxylating)
EC numbers: 2.3.1.0
Source identifiers: ModelSEED rxn05396
MetaNetX MNXR134893
